Organism: Shigella flexneri serotype 5b (strain 8401)

Sub-pathway: 4-aminobutanal from putrescine (transaminase route)
Step 1 of 1: Putrescine aminotransferase, gene patA (SFV_3114), UniProt Q0T0J2, EC 2.6.1.82, 2.6.1.29
  an alkane-alpha,omega-diamine + 2-oxoglutarate => an omega-aminoaldehyde + L-glutamate [RHEA:18217]
  putrescine + 2-oxoglutarate => 1-pyrroline + L-glutamate + H2O [RHEA:12268]
  cadaverine + 2-oxoglutarate => 5-aminopentanal + L-glutamate [RHEA:61624]
  Cofactors: pyridoxal 5'-phosphate
  Function: Catalyzes the aminotransferase reaction from putrescine to 2-oxoglutarate, leading to glutamate and 4-aminobutanal, which spontaneously cyclizes to form 1-pyrroline. This is the first step in one of two pathways for putrescine degradation, where putrescine is converted into 4-aminobutanoate (gamma-aminobutyrate or GABA) via 4-aminobutanal. Also functions as a cadaverine transaminase in a a L-lysine degradation pathway to succinate that proceeds via cadaverine, glutarate and L-2-hydroxyglutarate.
  Evidence for the pathway: by sequence model

Sub-pathway: 4-aminobutanoate from 4-aminobutanal
Step 1 of 1: Gamma-aminobutyraldehyde dehydrogenase, gene patD (SFV_1770), UniProt Q0T431, EC 1.2.1.19, 1.2.1.-
  4-aminobutanal + NAD(+) + H2O => 4-aminobutanoate + NADH + 2 H(+) [RHEA:19105]
  5-aminopentanal + NAD(+) + H2O => 5-aminopentanoate + NADH + 2 H(+) [RHEA:61632]
  Evidence for the pathway: by sequence model

Pathway: putrescine degradation (amine and polyamine degradation) in Shigella flexneri serotype 5b (strain 8401).
